# The 6TMS Ni2+ uptake transporter (HupE-UreJ) Family (TC 2.A.99)

Transporter Classification Database family. Class 2: Electrochemical Potential-driven Transporters; subclass 2.A: Porters (uniporters, symporters, antiporters).

Synthesis of the hydrogen uptake (Hup) system in Rhizobium leguminosarum bv. viciae requires the function of an 18-gene cluster (hupSLCDEFGHIJK-hypABFCDEX). Among them, the hupE gene encodes a protein showing six transmembrane domains for which a potential role as a nickel permease has been proposed. Brito et al. (2010) characterized the nickel transport capacity of HupE and that of the translated product of hupE2, a hydrogenase-unlinked gene identified in the R. leguminosarum genome. HupE2 is a potential membrane protein that shows 48% amino acid sequence identity with HupE. Expression of both genes in the Escherichia coli nikABCDE mutant strain HYD723 restored hydrogenase activity and nickel transport. However, nickel transport assays revealed that HupE and HupE2 displayed different levels of nickel uptake. Site-directed mutagenesis of histidine residues in HupE revealed two motifs (HX(5)DH and FHGX[AV]HGXE) that are required for HupE functionality. An R. leguminosarum double mutant, SPF22A (hupE hupE2), exhibited reduced levels of hydrogenase activity in free-living cells, and this phenotype was complemented by nickel supplementation. Low levels of symbiotic hydrogenase activity were also observed in SPF22A bacteroid cells from lentil (Lens culinaris L.) root nodules but not in pea (Pisum sativum L.) bacteroids. Moreover, heterologous expression of the R. leguminosarum hup system in bacteroid cells of Rhizobium tropici and Mesorhizobium loti displayed reduced levels of hydrogen uptake in the absence of hupE. These data support the role of R. leguminosarum HupE as a nickel permease required for hydrogen uptake under both free-living and symbiotic conditions (Brito et al., 2010).

The generalized transport reaction catalyzed by HupE is:

Ni2+ (out) → Ni2+ (in)